Caption: Proposed metabolic pathway of ivermectin metabolites. The exact site of biotransformation could not be confirmed for some metabolites. In these, the potential biotransformation sites are highlighted in red shading
Paper: Identification of the metabolites of ivermectin in humans. Phornpimon Tipthara, et al. Pharmacol Res Perspect. 2021 Feb;9(1):e00712. PMC7836931, F7
Pathway figure: Proposed metabolic pathway of ivermectin metabolites
